cyanopindolol
Mustela, Comparative Toxicogenomics Database, MeSH C047975

Cyanopindolol binds to protein:
- ADRB1, ADRB2 (PMID 11815381)

Interactions in context:
- Alprenolol inhibits the reaction [cyanopindolol binds to ADRB1 protein] (PMID 11815381)
- Atenolol inhibits the reaction [cyanopindolol binds to ADRB1 protein] (PMID 11815381)
- Bisoprolol inhibits the reaction [cyanopindolol binds to ADRB1 protein] (PMID 11815381)
- Bupranolol inhibits the reaction [cyanopindolol binds to ADRB1 protein] (PMID 11815381)
- Carvedilol inhibits the reaction [cyanopindolol binds to ADRB1 protein] (PMID 11815381)
- CGP 20712A inhibits the reaction [cyanopindolol binds to ADRB1 protein] (PMID 11815381)
- Metoprolol inhibits the reaction [cyanopindolol binds to ADRB1 protein] (PMID 11815381)
- Nadolol inhibits the reaction [cyanopindolol binds to ADRB1 protein] (PMID 11815381)
- Pindolol inhibits the reaction [cyanopindolol binds to ADRB1 protein] (PMID 11815381)
- Propranolol inhibits the reaction [cyanopindolol binds to ADRB1 protein] (PMID 11815381)
- Sotalol inhibits the reaction [cyanopindolol binds to ADRB1 protein] (PMID 11815381)
- Timolol inhibits the reaction [cyanopindolol binds to ADRB1 protein] (PMID 11815381)
- ICI 118551 inhibits the reaction [cyanopindolol binds to ADRB2 protein] (PMID 11815381)
